EC 1.3.8.7, medium-chain-acyl-CoA dehydrogenase (SABIO-RK enzyme)
Other names: medium-chain acyl-coenzyme A dehydrogenase; medium-chain acyl-CoA:electron-transfer flavoprotein 2,3-oxidoreductase
Class: Oxidoreductases > Acting on the CH-CH group of donors > With a flavin as acceptor

Reactions measured:
- FAD + Propanoyl-CoA <-> Acryloyl-CoA + FADH2
- FAD + Butanoyl-CoA <-> Crotonoyl-CoA + FADH2
- Butanoyl-CoA + Acceptor <-> Crotonoyl-CoA + Reduced acceptor
- FAD + 2-Methylpropanoyl-CoA <-> FADH2 + 2-Methylprop-2-enoyl-CoA
- FAD + 2-Methylbutanoyl-CoA <-> FADH2 + 2-Methylbut-2-enoyl-CoA
- FAD + Octanoyl-CoA <-> FADH2 + trans-Oct-2-enoyl-CoA
- FAD + 3-Methylbutanoyl-CoA <-> FADH2 + 3-Methylcrotonyl-CoA
- Propanoyl-CoA + Electron-transferring flavoprotein <-> Acryloyl-CoA + Reduced electron-transferring flavoprotein
- FAD + Hexanoyl-CoA <-> FADH2 + trans-Hex-2-enoyl-CoA
- FAD + Decanoyl-CoA <-> FADH2 + trans-Dec-2-enoyl-CoA
- Decanoyl-CoA + Acceptor <-> trans-Dec-2-enoyl-CoA + Reduced acceptor
- Hexanoyl-CoA + Acceptor <-> trans-Hex-2-enoyl-CoA + Reduced acceptor
- Octanoyl-CoA + Acceptor <-> trans-Oct-2-enoyl-CoA + Reduced acceptor
- Ferricenium hexafluorophosphate + [4-(Dimethylamino)phenyl]propionyl-CoA <-> 4-(Dimethylamino)cinnamoyl-CoA + Ferrocene + Hexafluorophosphate
- 3-Indolepropionyl-CoA + Ferricenium hexafluorophosphate <-> 3-Indolacryloyl-CoA + Ferrocene + Hexafluorophosphate
- Acceptor + cis-Dec-6-enoyl-CoA <-> Reduced acceptor + trans,cis-2,6-Decadienoyl-CoA
- Acceptor + cis-Dec-5-enoyl-CoA <-> Reduced acceptor + trans,cis-2,5-Decadienoyl-CoA
- Acceptor + cis-Dec-4-enoyl-CoA <-> Reduced acceptor + trans,cis-2,4-Decadienoyl-CoA
- Acceptor + cis,cis-4,7-Decadienoyl-CoA <-> Reduced acceptor + trans,cis,cis-2,4,7-Decatrienoyl-CoA
- Acceptor + 4-Decynoyl-CoA <-> Reduced acceptor + trans-2-ene-4-Decynoyl-CoA
- Acceptor + Glutaramyl-CoA <-> Reduced acceptor + 5-Amino-5-oxopent-2-enoate
- Acceptor + Methylglutaryl-CoA <-> Reduced acceptor + 2,3-Dehydromethylglutaryl-CoA
- FAD + Pentanoyl-CoA <-> FADH2 + trans-Pent-2-enoyl-CoA
- 3-Indolepropionyl-CoA + Ferricenium hexafluorophosphate <-> Indoleacryloyl-CoA + Ferrocene + Hexafluorophosphate
- O2 + 3-Indolepropionyl-CoA <-> H2O2 + Indoleacryloyl-CoA
- Butanoyl-CoA + Ferricenium hexafluorophosphate <-> Crotonoyl-CoA + Ferrocene + Hexafluorophosphate
- Decanoyl-CoA + Ferricenium hexafluorophosphate <-> trans-Dec-2-enoyl-CoA + Ferrocene + Hexafluorophosphate
- Furylpropionyl-CoA + Ferricenium hexafluorophosphate <-> Furylacryloyl-CoA + Ferrocene + Hexafluorophosphate
- Hexanoyl-CoA + Ferricenium hexafluorophosphate <-> trans-Hex-2-enoyl-CoA + Ferrocene + Hexafluorophosphate
- Octanoyl-CoA + Ferricenium hexafluorophosphate <-> trans-Oct-2-enoyl-CoA + Ferrocene + Hexafluorophosphate
- Acceptor + Pentanoyl-CoA <-> Reduced acceptor + trans-Pent-2-enoyl-CoA
- Acceptor + 5-Hexenoyl-CoA <-> Reduced acceptor + Hexa-2,5-dienoyl-CoA
- Acceptor + 4-Nitrobutyryl-CoA <-> Reduced acceptor + 4-Nitronate-but-2-enoyl-CoA
- Acceptor + 3-Indolepropionyl-CoA <-> Reduced acceptor + 2,3-Dehydroacyl-CoA
- Acceptor + Furylpropionyl-CoA <-> Reduced acceptor + 2,3-Dehydroacyl-CoA
- Acceptor + [4-(Dimethylamino)phenyl]propionyl-CoA <-> Reduced acceptor + 2,3-Dehydroacyl-CoA